Xylem, shoot
Solanum lycopersicum, GreenCells

Tissue: shoot

Markers from single-cell data (mRNA) (1000):
- gene:Solyc08g061970.3
- gene:Solyc09g075900.3
- gene:Solyc08g078500.3
- gene:Solyc04g080940.4
- gene:Solyc10g055260.2
- gene:Solyc04g006990.3
- gene:Solyc09g014380.3
- gene:Solyc02g084950.3
- gene:Solyc03g120970.3
- gene:Solyc04g082490.3
- gene:Solyc01g111310.3
- gene:Solyc08g066840.3
- gene:Solyc05g005010.3
- gene:Solyc11g062440.2
- gene:Solyc03g025790.4
- gene:Solyc01g105010.3
- gene:Solyc04g079340.3
- gene:Solyc04g079560.3
- gene:Solyc03g112620.4
- gene:Solyc11g068960.2
- gene:Solyc01g005120.3
- gene:Solyc01g094640.4
- gene:Solyc09g009700.4
- gene:Solyc08g013730.3
- gene:Solyc03g114020.3
- gene:Solyc01g009340.4
- gene:Solyc05g056140.4
- gene:Solyc02g092590.3
- gene:Solyc02g024070.3
- gene:Solyc06g068880.3
- gene:Solyc05g051735.1
- gene:Solyc04g081240.2
- gene:Solyc02g070875.1
- gene:Solyc08g006110.4
- gene:Solyc06g048570.3
- gene:Solyc04g008950.4
- gene:Solyc04g008940.4
- gene:Solyc03g007760.3
- gene:Solyc04g008970.3
- gene:Solyc07g061920.4
- gene:Solyc11g011580.2
- gene:Solyc04g058150.3
- gene:Solyc04g008960.3
- gene:Solyc11g013310.2
- gene:Solyc01g010185.1
- gene:Solyc06g059870.1
- gene:Solyc11g006890.2
- gene:Solyc03g117540.4
- gene:Solyc04g081560.3
- gene:Solyc03g119060.3
- gene:Solyc07g006590.1
- gene:Solyc10g005500.3
- gene:Solyc02g079870.4
- gene:Solyc12g099200.2
- gene:Solyc10g005880.3
- gene:Solyc04g080260.4
- gene:Solyc07g009130.4
- gene:Solyc01g103790.3
- gene:Solyc03g113620.3
- gene:Solyc05g006990.3
- gene:Solyc01g109700.3
- gene:Solyc05g055290.3
- gene:Solyc11g066950.2
- gene:Solyc07g008010.4
- gene:Solyc03g031890.3
- gene:Solyc03g081260.4
- gene:Solyc11g012325.1
- gene:Solyc08g061930.4
- gene:Solyc03g121300.2
- gene:Solyc07g053430.4
- gene:Solyc01g094660.3
- gene:Solyc01g007110.3
- gene:Solyc12g008590.3
- gene:Solyc01g103530.3
- gene:Solyc02g063030.4
- gene:Solyc02g085050.3
- gene:Solyc07g056260.4
- gene:Solyc08g079710.3
- gene:Solyc03g093360.3
- gene:Solyc06g075370.3
- gene:Solyc07g062140.3
- gene:Solyc01g087560.3
- gene:Solyc01g099600.4
- gene:Solyc01g079410.3
- gene:Solyc05g051060.3
- gene:Solyc09g098300.3
- gene:Solyc02g080880.4
- gene:Solyc10g080540.2
- gene:Solyc05g009880.3
- gene:Solyc03g115950.3
- gene:Solyc05g050540.4
- gene:Solyc03g119210.1
- gene:Solyc06g071320.3
- gene:Solyc01g073680.4
- gene:Solyc09g011750.3
- gene:Solyc12g042580.2
- gene:Solyc04g014360.3
- gene:Solyc03g118370.3
- gene:Solyc06g068360.3
- gene:Solyc03g007770.3
- gene:Solyc05g026180.2
- gene:Solyc11g006990.2
- gene:Solyc05g051640.4
- gene:Solyc10g076730.1
- gene:Solyc08g005540.2
- gene:Solyc03g093330.4
- gene:Solyc05g008895.1
- gene:Solyc02g087440.4
- gene:Solyc08g082910.2
- gene:Solyc01g091180.4
- gene:Solyc02g070670.4
- gene:Solyc08g079570.3
- gene:Solyc01g097650.3
- gene:Solyc09g011170.3
- gene:Solyc02g079750.4
- gene:Solyc10g084150.2
- gene:Solyc05g051870.3
- gene:Solyc11g007200.3
- gene:Solyc09g090910.3
- gene:Solyc02g089950.2
- gene:Solyc03g114240.4
- gene:Solyc02g079760.3
- gene:Solyc04g076850.3
- gene:Solyc04g008200.4
- gene:Solyc07g056160.4
- gene:Solyc11g044470.3
- gene:Solyc06g068440.4
- gene:Solyc03g120910.4
- gene:Solyc02g080530.3
- gene:Solyc11g040330.2
- gene:Solyc09g008860.4
- gene:Solyc01g150152.1
- gene:Solyc01g007780.4
- gene:Solyc08g075710.3
- gene:Solyc04g077570.1
- gene:Solyc03g116910.3
- gene:Solyc10g078370.2
- gene:Solyc01g108400.3
- gene:Solyc08g007970.3
- gene:Solyc06g061230.3
- gene:Solyc10g009360.4
- gene:Solyc11g011920.2
- gene:Solyc12g087895.1
- gene:Solyc07g054740.3
- gene:Solyc08g082940.2
- gene:Solyc05g008060.4
- gene:Solyc01g096120.3
- gene:Solyc01g108510.3
- gene:Solyc04g049360.3
- gene:Solyc09g014620.3
- gene:Solyc06g076220.3
- gene:Solyc06g076140.4
- gene:Solyc01g028830.3
- gene:Solyc11g073120.2
- gene:Solyc02g092480.4
- gene:Solyc02g087770.3
- gene:Solyc10g049420.2
- gene:Solyc01g103990.3
- gene:Solyc01g080200.3
- gene:Solyc12g096480.1
- gene:Solyc07g054950.2
- gene:Solyc07g056230.3
- gene:Solyc10g085850.1
- gene:Solyc04g064760.3
- gene:Solyc09g007770.3
- gene:Solyc06g053440.3
- gene:Solyc10g005060.4
- gene:Solyc01g107180.3
- gene:Solyc03g005990.3
- gene:Solyc01g097290.4
- gene:Solyc06g074960.4
- gene:Solyc01g079880.3
- gene:Solyc02g089550.3
- gene:Solyc03g112540.4
- gene:Solyc01g089980.4
- gene:Solyc10g084320.3
- gene:Solyc11g062260.3
- gene:Solyc01g094690.4
- gene:Solyc12g044330.2
- gene:Solyc02g077710.1
- gene:Solyc04g015560.4
- gene:Solyc02g084720.3
- gene:Solyc06g073920.3
- gene:Solyc03g118840.3
- gene:Solyc03g096460.4
- gene:Solyc09g007830.3
- gene:Solyc02g077080.3
- gene:Solyc09g014400.3
- gene:Solyc04g082770.4
- gene:Solyc04g076037.1
- gene:Solyc06g005560.4
- gene:Solyc11g069470.3
- gene:Solyc12g044410.2
- gene:Solyc09g011740.4
- gene:Solyc03g118510.3
- gene:Solyc04g081260.3
- gene:Solyc06g076750.3
- gene:Solyc01g111400.4
- gene:Solyc01g080070.4
- gene:Solyc06g009020.2
- gene:Solyc06g009645.1
- gene:Solyc08g075520.4
- gene:Solyc01g096190.3
- gene:Solyc09g061930.4
- gene:Solyc02g078800.4
- gene:Solyc06g068910.3
- gene:Solyc09g075970.3
- gene:Solyc08g014080.4
- gene:Solyc05g009360.4
- gene:Solyc01g091620.3
- gene:Solyc12g019320.2
- gene:Solyc05g008380.4
- gene:Solyc01g096450.4
- gene:Solyc12g005080.2
- gene:Solyc05g052980.4
- gene:Solyc01g096040.4
- gene:Solyc06g074820.3
- gene:Solyc05g007880.4
- gene:Solyc07g005400.3
- gene:Solyc09g092520.3
- gene:Solyc07g041970.4
- gene:Solyc07g043320.3
- gene:Solyc05g005560.4
- gene:Solyc07g020960.3
- gene:Solyc02g078040.3
- gene:Solyc11g069190.2
- gene:Solyc07g008180.4
- gene:Solyc07g043570.3
- gene:Solyc04g078610.4
- gene:Solyc07g063850.3
- gene:Solyc01g103430.4
- gene:Solyc08g079690.4
- gene:Solyc09g065485.1
- gene:Solyc09g008380.3
- gene:Solyc11g071810.2
- gene:Solyc03g119110.4
- gene:Solyc12g095790.2
- gene:Solyc09g009210.4
- gene:Solyc05g013690.4
- gene:Solyc04g072570.3
- gene:Solyc08g075120.3
- gene:Solyc03g118780.3
- gene:Solyc12g009580.2
- gene:Solyc12g098980.2
- gene:Solyc09g008280.2
- gene:Solyc09g008240.3
- gene:Solyc01g098500.3
- gene:Solyc08g014120.3
- gene:Solyc01g111600.3
- gene:Solyc05g010400.3
- gene:Solyc10g083520.2
- gene:Solyc05g016030.3
- gene:Solyc09g090250.4
- gene:Solyc07g043270.3
- gene:Solyc08g082610.4
- gene:Solyc03g118500.3
- gene:Solyc02g083880.3
- gene:Solyc03g005600.3
- gene:Solyc03g083440.4
- gene:Solyc06g069120.3
- gene:Solyc06g059800.3
- gene:Solyc02g084990.3
- gene:Solyc01g099350.3
- gene:Solyc05g007120.4
- gene:Solyc01g097440.3
- gene:Solyc05g008900.4
- gene:Solyc07g062300.3
- gene:Solyc06g073700.3
- gene:Solyc09g076050.4
- gene:Solyc04g017690.3
- gene:Solyc06g009790.4
- gene:Solyc02g064680.4
- gene:Solyc02g069630.3
- gene:Solyc06g068980.4
- gene:Solyc03g097380.4
- gene:Solyc03g083560.1
- gene:Solyc02g069180.4
- gene:Solyc07g006830.4
- gene:Solyc08g013760.1
- gene:Solyc08g081140.4
- gene:Solyc02g091840.3
- gene:Solyc09g091430.4
- gene:Solyc12g098150.2
- gene:Solyc09g082370.4
- gene:Solyc11g012440.1
- gene:Solyc07g005330.3
- gene:Solyc08g079020.3
- gene:Solyc06g060350.4
- gene:Solyc03g119080.4
- gene:Solyc06g036310.3
- gene:Solyc03g115680.4
- gene:Solyc05g005770.3
- gene:Solyc04g008260.3
- gene:Solyc03g006360.3
- gene:Solyc04g011550.2
- gene:Solyc06g053190.3
- gene:Solyc03g046590.3
- gene:Solyc02g032860.3
- gene:Solyc10g006660.3
- gene:Solyc02g021420.3
- gene:Solyc01g104400.3
- gene:Solyc09g082980.3
- gene:Solyc07g026670.4
- gene:Solyc11g017420.2
- gene:Solyc05g007810.3
- gene:Solyc06g054650.3
- gene:Solyc03g078570.3
- gene:Solyc03g121060.4
- gene:Solyc10g051340.2
- gene:Solyc02g084290.3
- gene:Solyc07g008670.3
- gene:Solyc04g074730.1
- gene:Solyc04g018110.1
- gene:Solyc01g087140.4
- gene:Solyc06g011665.1
- gene:Solyc06g051260.4
- gene:Solyc09g064200.4
- gene:Solyc01g091530.4
- gene:Solyc12g027580.3
- gene:Solyc01g100030.5.1
- gene:Solyc07g066070.3
- gene:Solyc05g007150.4
- gene:Solyc07g047890.4
- gene:Solyc04g007900.3
- gene:Solyc02g005290.4
- gene:Solyc11g069430.2
- gene:Solyc04g050190.4
- gene:Solyc02g086010.3
- gene:Solyc08g076420.3
- gene:Solyc09g011380.3
- gene:Solyc04g080050.4
- gene:Solyc08g014130.3
- gene:Solyc02g084590.4
- gene:Solyc03g071627.1
- gene:Solyc01g103420.4
- gene:Solyc03g082590.4
- gene:Solyc05g044480.3
- gene:Solyc12g006480.2
- gene:Solyc06g075590.4
- gene:Solyc11g042990.2
- gene:Solyc05g008200.4
- gene:Solyc05g005000.4
- gene:Solyc11g010200.3
- gene:Solyc12g095960.3
- gene:Solyc03g118200.4
- gene:Solyc03g111670.3
- gene:Solyc07g022770.1
- gene:Solyc04g049070.3
- gene:Solyc09g075830.3
- gene:Solyc11g072940.2
- gene:Solyc10g079070.2
- gene:Solyc12g098740.2
- gene:Solyc12g007230.2
- gene:Solyc01g086960.3
- gene:Solyc01g100820.3
- gene:Solyc01g087620.3
- gene:Solyc08g061260.4
- gene:Solyc01g091090.4
- gene:Solyc06g005430.1
- gene:Solyc01g096830.3
- gene:Solyc01g009310.3
- gene:Solyc04g049010.3
- gene:Solyc01g080270.3
- gene:Solyc03g120500.4
- gene:Solyc03g043960.3
- gene:Solyc03g005920.4
- gene:Solyc06g034330.5
- gene:Solyc01g111110.3
- gene:Solyc09g018370.4
- gene:Solyc12g098950.2
- gene:Solyc02g092780.3
- gene:Solyc05g056120.3
- gene:Solyc03g113910.3
- gene:Solyc05g055770.3
- gene:Solyc10g084970.2
- gene:Solyc02g069150.3
- gene:Solyc01g100040.3
- gene:Solyc11g017040.2
- gene:Solyc10g005490.4
- gene:Solyc04g007890.3
- gene:Solyc04g074310.4
- gene:Solyc05g018520.3
- gene:Solyc10g055640.2
- gene:Solyc07g032180.3
- gene:Solyc08g065320.3
- gene:Solyc03g117560.3
- gene:Solyc04g009050.4
- gene:Solyc03g005410.4
- gene:Solyc02g090570.4
- gene:Solyc10g081580.3
- gene:Solyc08g079830.4
- gene:Solyc06g074110.3
- gene:Solyc05g009330.3
- gene:Solyc01g008060.3
- gene:Solyc01g056520.3
- gene:Solyc11g010170.2
- gene:Solyc03g025280.4
- gene:Solyc09g030390.3
- gene:Solyc04g050510.3
- gene:Solyc09g009220.4
- gene:Solyc04g009560.3
- gene:Solyc12g035130.2
- gene:Solyc01g080500.2
- gene:Solyc04g045530.4
- gene:Solyc08g077430.3
- gene:Solyc08g075310.4
- gene:Solyc03g053080.3
- gene:Solyc02g064640.4
- gene:Solyc08g077480.4
- gene:Solyc05g007160.3
- gene:Solyc02g070050.3
- gene:Solyc09g008610.4
- gene:Solyc12g096340.2
- gene:Solyc08g074890.4
- gene:Solyc08g067040.4
- gene:Solyc11g040180.3
- gene:Solyc08g008370.3
- gene:Solyc01g095200.3
- gene:Solyc07g053250.3
- gene:Solyc01g096500.3
- gene:Solyc09g091920.3
- gene:Solyc11g065760.2
- gene:Solyc07g017400.3
- gene:Solyc09g092390.2
- gene:Solyc09g065950.3
- gene:Solyc01g110310.3
- gene:Solyc01g110440.5.1
- gene:Solyc04g074640.4
- gene:Solyc01g005560.3
- gene:Solyc03g117760.4
- gene:Solyc08g016050.4
- gene:Solyc02g094610.1
- gene:Solyc04g007370.3
- gene:Solyc02g063060.4
- gene:Solyc02g094510.4
- gene:Solyc12g044600.3
- gene:Solyc01g014490.4
- gene:Solyc01g006100.4
- gene:Solyc03g063320.3
- gene:Solyc01g057900.3
- gene:Solyc12g017830.3
- gene:Solyc01g080540.3
- gene:Solyc11g010730.3
- gene:Solyc11g073260.2
- gene:Solyc05g013770.4
- gene:Solyc07g007850.2
- gene:Solyc01g080860.3
- gene:Solyc07g064250.3
- gene:Solyc10g084060.2
- gene:Solyc02g080600.1
- gene:Solyc05g051750.3
- gene:Solyc11g006740.3
- gene:Solyc04g072920.4
- gene:Solyc05g051270.3
- gene:Solyc04g050990.3
- gene:Solyc05g046130.4
- gene:Solyc12g057100.2
- gene:Solyc03g114430.1
- gene:Solyc03g097650.3
- gene:Solyc12g005690.1
- gene:Solyc05g005290.4
- gene:Solyc10g044880.1
- gene:Solyc03g096380.3
- gene:Solyc04g072460.3
- gene:Solyc01g010230.2
- gene:Solyc07g021630.3
- gene:Solyc07g049150.2
- gene:Solyc01g095750.2
- gene:Solyc11g011590.2
- gene:Solyc06g050930.3
- gene:Solyc01g100920.3
- gene:Solyc06g076630.3
- gene:Solyc09g010360.3
- gene:Solyc02g077900.4
- gene:Solyc01g100890.4
- gene:Solyc12g036500.2
- gene:Solyc11g005350.2
- gene:Solyc06g048930.4
- gene:Solyc05g056370.4
- gene:Solyc02g086930.4
- gene:Solyc02g087280.3
- gene:Solyc01g080580.4
- gene:Solyc10g080980.2
- gene:Solyc05g006210.3
- gene:Solyc08g074390.3
- gene:Solyc12g094380.2
- gene:Solyc08g077110.4
- gene:Solyc12g089385.1
- gene:Solyc02g077920.4
- gene:Solyc03g114290.4
- gene:Solyc04g049080.4
- gene:Solyc01g088250.4
- gene:Solyc11g008540.3
- gene:Solyc01g111380.3
- gene:Solyc03g097670.4
- gene:Solyc10g084080.3
- gene:Solyc05g054480.3
- gene:Solyc06g008820.3
- gene:Solyc08g013980.4
- gene:Solyc04g077990.3
- gene:Solyc07g066560.1
- gene:Solyc04g082200.2
- gene:Solyc02g091930.3
- gene:Solyc02g084740.4
- gene:Solyc05g013560.3
- gene:Solyc01g095700.3
- gene:Solyc03g080100.4
- gene:Solyc11g069350.2
- gene:Solyc12g044420.1
- gene:Solyc03g005450.3
- gene:Solyc03g112160.3
- gene:Solyc09g092235.1
- gene:Solyc01g101120.4
- gene:Solyc11g045225.1
- gene:Solyc01g080770.3
- gene:Solyc04g007950.4
- gene:Solyc01g111840.3
- gene:Solyc11g013450.2
- gene:Solyc07g007180.4
- gene:Solyc04g054930.3
- gene:Solyc03g097430.1
- gene:Solyc04g072780.4
- gene:Solyc10g084380.1
- gene:Solyc01g066880.3
- gene:Solyc11g007900.3
- gene:Solyc01g065510.3
- gene:Solyc05g006920.4
- gene:Solyc02g036350.3
- gene:Solyc04g007015.1
- gene:Solyc03g095370.3
- gene:Solyc08g006600.4
- gene:Solyc03g121090.4
- gene:Solyc04g074700.4
- gene:Solyc03g116530.3
- gene:Solyc12g008460.2
- gene:Solyc09g097870.4
- gene:Solyc04g078195.1
- gene:Solyc03g005120.3
- gene:Solyc01g006930.3
- gene:Solyc07g009490.3
- gene:Solyc06g053450.4
- gene:Solyc10g017960.2
- gene:Solyc05g010425.1
- gene:Solyc06g030470.4
- gene:Solyc02g083380.3
- gene:Solyc01g104030.3
- gene:Solyc06g050710.4
- gene:Solyc11g066620.2
- gene:Solyc04g150132.1
- gene:Solyc09g075860.3
- gene:Solyc10g085200.2
- gene:Solyc05g025513.1
- gene:Solyc03g112230.4
- gene:Solyc07g064290.3
- gene:Solyc03g114850.4
- gene:Solyc03g044150.4
- gene:Solyc02g088230.3
- gene:Solyc05g011980.4
- gene:Solyc07g017780.4
- gene:Solyc07g007755.1
- gene:Solyc06g066580.4
- gene:Solyc01g111570.3
- gene:Solyc04g057890.3
- gene:Solyc04g014870.3
- gene:Solyc06g068860.3
- gene:Solyc04g074167.1
- gene:Solyc08g077960.3
- gene:Solyc12g094620.3
- gene:Solyc09g009100.4
- gene:Solyc09g082830.4
- gene:Solyc01g100970.3
- gene:Solyc01g058670.3
- gene:Solyc01g100940.2
- gene:Solyc09g064440.4
- gene:Solyc11g071620.3
- gene:Solyc02g092150.3
- gene:Solyc06g070900.3
- gene:Solyc03g025970.3
- gene:Solyc01g111130.4
- gene:Solyc01g095370.3
- gene:Solyc05g006020.3
- gene:Solyc06g005890.3
- gene:Solyc01g107690.4
- gene:Solyc07g054300.3
- gene:Solyc04g078130.4
- gene:Solyc03g080090.4
- gene:Solyc08g079250.4
- gene:Solyc01g095070.4
- gene:Solyc06g074120.3
- gene:Solyc07g066440.4
- gene:Solyc06g063070.3
- gene:Solyc11g007130.2
- gene:Solyc03g044510.3
- gene:Solyc02g094400.4
- gene:Solyc08g078020.1
- gene:Solyc02g082440.2
- gene:Solyc08g061480.3
- gene:Solyc04g017750.4
- gene:Solyc12g099390.2
- gene:Solyc09g092260.4
- gene:Solyc05g023995.1
- gene:Solyc04g005910.3
- gene:Solyc02g078500.2
- gene:Solyc06g035920.3
- gene:Solyc12g013700.2
- gene:Solyc03g123630.4
- gene:Solyc03g005820.3
- gene:Solyc06g071230.3
- gene:Solyc09g089690.3
- gene:Solyc05g006160.4
- gene:Solyc02g089080.2
- gene:Solyc05g014240.4
- gene:Solyc06g053830.3
- gene:Solyc04g078540.4
- gene:Solyc10g079700.2
- gene:Solyc02g020910.4
- gene:Solyc04g082290.4
- gene:Solyc03g005030.3
- gene:Solyc01g104920.3
- gene:Solyc01g079570.3
- gene:Solyc07g007550.3
- gene:Solyc07g064980.3
- gene:Solyc01g096110.3
- gene:Solyc03g095490.3
- gene:Solyc03g005960.3
- gene:Solyc01g109090.2
- gene:Solyc12g044230.2
- gene:Solyc04g078090.3
- gene:Solyc01g103873.1
- gene:Solyc03g097270.3
- gene:Solyc01g095460.3
- gene:Solyc12g010010.2
- gene:Solyc10g086560.3
- gene:Solyc07g053450.4
- gene:Solyc12g026430.3
- gene:Solyc01g109930.4
- gene:Solyc03g117420.4
- gene:Solyc01g088660.3
- gene:Solyc04g026110.4
- gene:Solyc03g007270.3
- gene:Solyc12g099250.2
- gene:Solyc01g006370.3
- gene:Solyc06g053180.4
- gene:Solyc08g083240.3
- gene:Solyc09g082780.3
- gene:Solyc02g089260.4
- gene:Solyc08g078340.3
- gene:Solyc08g067960.3
- gene:Solyc06g050510.3
- gene:Solyc07g005030.4
- gene:Solyc09g010440.3
- gene:Solyc02g063380.1
- gene:Solyc02g150148.1
- gene:Solyc09g011880.3
- gene:Solyc05g006090.4
- gene:Solyc02g076690.3
- gene:Solyc09g007280.4
- gene:Solyc03g115700.3
- gene:Solyc09g018060.4
- gene:Solyc01g088460.3
- gene:Solyc02g086970.4
- gene:Solyc08g023460.4
- gene:Solyc04g077170.3
- gene:Solyc07g064160.3
- gene:Solyc08g083250.4
- gene:Solyc03g119520.4
- gene:Solyc02g089660.2
- gene:Solyc06g054250.4
- gene:Solyc09g098310.3
- gene:Solyc05g015530.3
- gene:Solyc10g078390.3
- gene:Solyc03g006490.3
- gene:Solyc04g024430.3
- gene:Solyc08g029160.1
- gene:Solyc07g041160.3
- gene:Solyc01g079480.3
- gene:Solyc03g117980.3
- gene:Solyc11g069600.2
- gene:Solyc03g114070.3
- gene:Solyc02g090330.3
- gene:Solyc02g069100.4
- gene:Solyc08g076840.3
- gene:Solyc04g080740.1
- gene:Solyc05g009470.4
- gene:Solyc01g008000.3
- gene:Solyc04g015690.4
- gene:Solyc03g120620.3
- gene:Solyc10g007770.3
- gene:Solyc11g072530.2
- gene:Solyc07g041830.4
- gene:Solyc02g092800.3
- gene:Solyc11g010470.2
- gene:Solyc06g065480.4
- gene:Solyc01g109910.4
- gene:Solyc09g055230.3
- gene:Solyc11g007720.2
- gene:Solyc12g055830.2
- gene:Solyc03g033540.3
- gene:Solyc10g078340.2
- gene:Solyc12g009020.2
- gene:Solyc01g091700.4
- gene:Solyc04g064510.3
- gene:Solyc08g074760.3
- gene:Solyc07g066340.3
- gene:Solyc05g005020.4
- gene:Solyc02g065680.3
- gene:Solyc01g109100.2
- gene:Solyc10g008870.3
- gene:Solyc09g064860.3
- gene:Solyc01g068590.4
- gene:Solyc07g006600.1
- gene:Solyc07g051850.3
- gene:Solyc03g031970.4
- gene:Solyc11g011960.2
- gene:Solyc06g075110.3
- gene:Solyc12g043160.3
- gene:Solyc03g025290.3
- gene:Solyc05g006420.3
- gene:Solyc01g028900.3
- gene:Solyc01g091730.3
- gene:Solyc05g013510.4
- gene:Solyc08g042130.2
- gene:Solyc11g013460.2
- gene:Solyc06g072700.3
- gene:Solyc08g005800.4
- gene:Solyc09g090200.4
- gene:Solyc04g079970.3
- gene:Solyc01g086890.3
- gene:Solyc06g048730.3
- gene:Solyc02g078150.4
- gene:Solyc06g050770.3
- gene:Solyc03g096840.4
- gene:Solyc10g079600.2
- gene:Solyc01g103400.4
- gene:Solyc05g050580.3
- gene:Solyc01g111560.3
- gene:Solyc12g013710.2
- gene:Solyc02g089370.2
- gene:Solyc11g072240.2
- gene:Solyc04g024940.3
- gene:Solyc07g064150.4
- gene:Solyc07g007680.4
- gene:Solyc10g085430.3
- gene:Solyc10g081190.2
- gene:Solyc01g100650.3
- gene:Solyc03g098750.3
- gene:Solyc04g056270.4
- gene:Solyc10g045380.2
- gene:Solyc02g079970.4
- gene:Solyc03g121920.3
- gene:Solyc03g120940.4
- gene:Solyc12g095800.2
- gene:Solyc02g071330.4
- gene:Solyc01g009750.3
- gene:Solyc07g064080.4
- gene:Solyc04g007220.4
- gene:Solyc04g015830.3
- gene:Solyc11g072590.3
- gene:Solyc08g068370.3
- gene:Solyc12g009890.3
- gene:Solyc01g108660.4
- gene:Solyc08g077310.3
- gene:Solyc03g111410.3
- gene:Solyc08g075690.3
- gene:Solyc10g050440.2
- gene:Solyc02g087750.3
- gene:Solyc11g010690.3
- gene:Solyc08g061320.3
- gene:Solyc04g014490.1
- gene:Solyc02g068560.3
- gene:Solyc06g071100.4
- gene:Solyc11g013000.2
- gene:Solyc03g115760.3
- gene:Solyc02g083250.3
- gene:Solyc03g118530.3
- gene:Solyc07g052350.3
- gene:Solyc02g093110.3
- gene:Solyc11g033270.2
- gene:Solyc02g089620.3
- gene:Solyc07g054730.1
- gene:Solyc08g044400.3
- gene:Solyc05g023750.3
- gene:Solyc01g112250.4
- gene:Solyc01g100110.4
- gene:Solyc12g056100.3
- gene:Solyc12g096650.2
- gene:Solyc05g052510.4
- gene:Solyc03g116060.4
- gene:Solyc03g122090.3
- gene:Solyc01g097330.3
- gene:Solyc08g068210.3
- gene:Solyc02g061980.3
- gene:Solyc01g094680.4
- gene:Solyc03g121410.3
- gene:Solyc01g111880.4
- gene:Solyc10g080390.2
- gene:Solyc05g052630.4
- gene:Solyc08g081370.1
- gene:Solyc06g084210.3
- gene:Solyc11g073050.2
- gene:Solyc08g082695.1
- gene:Solyc09g063070.3
- gene:Solyc04g079060.3
- gene:Solyc07g062570.3
- gene:Solyc02g082280.3
- gene:Solyc03g117770.3
- gene:Solyc12g006003.1
- gene:Solyc09g090140.4
- gene:Solyc01g099840.3
- gene:Solyc11g007690.3
- gene:Solyc10g076600.2
- gene:Solyc09g008335.1
- gene:Solyc10g086360.2
- gene:Solyc04g047720.4
- gene:Solyc01g094460.3
- gene:Solyc04g051820.4
- gene:Solyc03g114030.3
- gene:Solyc05g023740.3
- gene:Solyc07g062920.4
- gene:Solyc11g066830.2
- gene:Solyc01g091750.3
- gene:Solyc03g114280.3
- gene:Solyc01g011340.3
- gene:Solyc06g007110.3
- gene:Solyc11g010630.4
- gene:Solyc01g067800.3
- gene:Solyc02g093800.3
- gene:Solyc07g049370.2
- gene:Solyc03g046470.3
- gene:Solyc04g078070.4
- gene:Solyc07g065700.4
- gene:Solyc07g065120.3
- gene:Solyc02g090130.4
- gene:Solyc02g086870.4
- gene:Solyc01g010050.3
- gene:Solyc01g096070.3
- gene:Solyc01g081420.3
- gene:Solyc01g109040.4
- gene:Solyc01g010310.4
- gene:Solyc06g009220.4
- gene:Solyc05g005750.3
- gene:Solyc02g088300.3
- gene:Solyc01g006280.3
- gene:Solyc08g065900.4
- gene:Solyc01g080020.2
- gene:Solyc06g083760.3
- gene:Solyc01g005210.4
- gene:Solyc07g062250.3
- gene:Solyc08g065870.4
- gene:Solyc03g115860.3
- gene:Solyc01g010750.4
- gene:Solyc01g088170.4
- gene:Solyc03g063560.3
- gene:Solyc01g099710.4
- gene:Solyc01g105710.3
- gene:Solyc01g110530.3
- gene:Solyc02g083280.4
- gene:Solyc11g005050.2
- gene:Solyc04g078750.3
- gene:Solyc07g054500.4
- gene:Solyc02g092530.4
- gene:Solyc11g042950.1
- gene:Solyc03g114170.3
- gene:Solyc02g081980.3
- gene:Solyc03g095410.3
- gene:Solyc05g007490.3
- gene:Solyc03g120350.3
- gene:Solyc09g055545.1
- gene:Solyc02g067090.4
- gene:Solyc02g082200.4
- gene:Solyc07g008450.3
- gene:Solyc01g150175.1
- gene:Solyc08g014015.1
- gene:Solyc10g084370.3
- gene:Solyc12g006990.2
- gene:Solyc04g078510.4
- gene:Solyc03g113100.3
- gene:Solyc12g055760.2
- gene:Solyc01g056340.4
- gene:Solyc04g049180.3
- gene:Solyc05g009540.3
- gene:Solyc02g066940.4
- gene:Solyc04g055120.3
- gene:Solyc05g054980.3
- gene:Solyc01g008550.4
- gene:Solyc11g066770.3
- gene:Solyc08g074750.2
- gene:Solyc02g089065.1
- gene:Solyc09g010800.5.1
- gene:Solyc01g080890.2
- gene:Solyc12g008560.1
- gene:Solyc06g061030.3
- gene:Solyc08g081730.4
- gene:Solyc03g007040.4
- gene:Solyc01g101040.3
- gene:Solyc04g051310.4
- gene:Solyc01g073750.4
- gene:Solyc03g025850.3
- gene:Solyc09g011690.4
- gene:Solyc09g057870.4
- gene:Solyc01g103690.4
- gene:Solyc04g082160.4
- gene:Solyc06g071470.4
- gene:Solyc03g123900.3
- gene:Solyc12g035520.3
- gene:Solyc07g065940.1
- gene:Solyc01g080590.3
- gene:Solyc04g045600.4
- gene:Solyc03g115820.3
- gene:Solyc04g025870.4
- gene:Solyc07g025457.1
- gene:Solyc01g005590.2
- gene:Solyc08g005270.3
- gene:Solyc08g013860.3
- gene:Solyc07g042190.3
- gene:Solyc08g059760.3
- gene:Solyc04g011510.4
- gene:Solyc01g103230.3
- gene:Solyc06g005360.3
- gene:Solyc03g123520.3
- gene:Solyc08g083330.2
- gene:Solyc11g066660.3
- gene:Solyc01g111090.3
- gene:Solyc08g076030.3
- gene:Solyc04g081440.3
- gene:Solyc04g074180.4
- gene:Solyc01g079420.4
- gene:Solyc01g060170.4
- gene:Solyc05g054760.4
- gene:Solyc02g084700.3
- gene:Solyc01g073650.3
- gene:Solyc01g005020.3
- gene:Solyc07g007140.3
- gene:Solyc05g050230.4
- gene:Solyc06g005190.4
- gene:Solyc07g026620.4
- gene:Solyc04g074230.3
- gene:Solyc01g107510.3
- gene:Solyc11g008270.2
- gene:Solyc01g007860.3
- gene:Solyc06g065640.3
- gene:Solyc05g055160.3
- gene:Solyc08g076520.3
- gene:Solyc01g104160.4
- gene:Solyc12g088990.2
- gene:Solyc02g078720.4
- gene:Solyc01g097740.3
- gene:Solyc06g084050.4
- gene:Solyc01g098900.3
- gene:Solyc01g088640.4
- gene:Solyc07g042900.4
- gene:Solyc10g081610.2
- gene:Solyc04g054490.3
- gene:Solyc12g005860.2
- gene:Solyc11g040223.1
- gene:Solyc07g049710.3
- gene:Solyc10g081710.2
- gene:Solyc01g096100.2
- gene:Solyc04g054780.3
- gene:Solyc08g006420.3
- gene:Solyc08g062670.3
- gene:Solyc09g150155.1
- gene:Solyc01g009443.1
- gene:Solyc08g006830.3
- gene:Solyc08g065890.3
- gene:Solyc12g088340.2
- gene:Solyc01g111890.3
- gene:Solyc02g084630.3
- gene:Solyc08g082710.3
- gene:Solyc05g050850.3
- gene:Solyc09g074360.4
- gene:Solyc01g095050.3
- gene:Solyc03g025600.3
- gene:Solyc09g065540.3
- gene:Solyc08g067180.4
- gene:Solyc10g050860.3
- gene:Solyc08g079610.3
- gene:Solyc11g013100.2
- gene:Solyc03g112660.3
- gene:Solyc10g085215.1
- gene:Solyc11g062070.3
- gene:Solyc02g071150.3
- gene:Solyc03g078000.3
- gene:Solyc04g050040.3
- gene:Solyc07g008320.3
- gene:Solyc07g047770.4
- gene:Solyc03g097350.4
- gene:Solyc01g097000.3
- gene:Solyc01g081070.3
- gene:Solyc09g020010.2
- gene:Solyc07g008760.4
- gene:Solyc02g021440.4
- gene:Solyc11g030550.3
- gene:Solyc06g054510.4
- gene:Solyc02g069090.3
- gene:Solyc01g106950.3
- gene:Solyc05g018210.3
- gene:Solyc12g005950.2
- gene:Solyc02g083320.3
- gene:Solyc10g005080.3
